Archaeosine-tRNA biosynthesis in Pyrococcus horikoshii (strain ATCC 700860 / DSM 12428 / JCM 9974 / NBRC 100139 / OT-3)

Class: tRNA modification

Member: tRNA-guanine(15) transglycosylase, gene tgtA (PH1116), UniProt O58843, EC 2.4.2.48
  guanosine(15) in tRNA + 7-cyano-7-carbaguanine = 7-cyano-7-carbaguanosine(15) in tRNA + guanine [RHEA:43164]
  Cofactors: Zn(2+)
